Automatic matches of the figure's words to Homo sapiens gene names (unchecked): NPY, NPY1R, SMAD2, SMAD3

Caption: This model illustrates the proposed molecular mechanism by which NPY/NPY1R signalling interacts with the TGFβ/Smad & ERK pathway to promote tumour cell migration, invasion, and neural infiltration in OSCC. The schematic was created with BioRender.com
Paper: Crosstalk of NPY and TGFβ orchestrates the signaling to facilitate perineural invasion of oral squamous cell carcinoma. Jing Bi, et al. Br J Cancer. 2025 Nov 26;134(3). PMC12852772, F7
Pathway figure: Crosstalk of NPY and TGFB signalling in PNI of OSCC
